Relations of Homo sapiens TUBA1A in Comparative Toxicogenomics Database, through Pathway Commons
This database curates links between chemicals and genes. Its gene-to-gene pairs are inferred by rule, often only because both genes are linked to the same chemical, so the cited papers may not show a direct effect.

TUBA1A has its expression controlled by INS [PMID 28628672]; TGFB1 [PMID 30165855].
TUBA1A is affected by (-)-demecolcine [PMID 23649840]; 17beta-estradiol [PMID 20106945, 21632981, 30165855]; 2,3,7,8-tetrachlorodibenzodioxine [PMID 20106945, 20959002, 21632981, 33956508]; 2,3-dimethoxynaphthalene-1,4-dione [PMID 17547211]; 2-methylcholine [PMID 21179406]; 3-isobutyl-1-methyl-7H-xanthine [PMID 28628672]; 4,4'-sulfonyldiphenol [PMID 34186270]; Arsenic [PMID 35994080]; BKM120 [PMID 36139627]; Bisphenol B [PMID 34186270]; CD437 [PMID 12958071]; Copper [PMID 30911355]; Glyphosate [PMID 31295307]; N-Nitrosopyrrolidine [PMID 32234424]; O-methyleugenol [PMID 32234424]; S-(1,2-dichlorovinyl)-L-cysteine [PMID 35811015]; acetylsalicylic acid [PMID 15928584]; acrylamide [PMID 32763439]; aflatoxin B1 [PMID 20106945, 32234424]; artenimol; atrazine [PMID 22378314, 25929836]; benzo[a]pyrene [PMID 15034205, 20106945, 21632981, 27901495, 31255691, 32234424 and 1 more]; beta-naphthoflavone [PMID 19737606]; bisphenol A [PMID 28628672, 31629898, 32145629, 33670352, 34186270]; bisphenol F [PMID 28628672, 34186270].
TUBA1A is affected by boron nitride [PMID 30644070]; calcitriol [PMID 16002434]; carbamazepine [PMID 24752500, 25979313]; chelator [PMID 30911355]; chloropicrin [PMID 26352163]; chromium(6+) [PMID 30690063]; cisplatin [PMID 21924258, 22023808, 25270620, 27392435, 27594783]; cordycepin [PMID 34858524]; cyclosporin A [PMID 20106945, 21632981, 22147139, 25562108, 27989131]; dexamethasone [PMID 28628672]; dibenzo[a,l]pyrene [PMID 31255691]; diclofenac [PMID 24752500]; dicrotophos [PMID 28302478]; diethylstilbestrol [PMID 36621641]; doxorubicin [PMID 29803840]; folic acid [PMID 16898872]; formaldehyde [PMID 23649840]; hydrogen peroxide [PMID 12414654]; indometacin [PMID 28628672]; ivermectin [PMID 32959892]; lariciresinol [PMID 27417256]; leflunomide [PMID 28988120]; lipopolysaccharide [PMID 35811015]; menadione [PMID 12414654]; nickel dichloride [PMID 17547211].
TUBA1A is affected by ozone [PMID 23033980]; phenethyl isothiocyanate; phenol red [PMID 31629898]; picoxystrobin [PMID 33512557]; piroxicam [PMID 21858171]; potassium chromate [PMID 22714537]; potassium dichromate [PMID 23718831]; quercetin [PMID 21632981]; quinolin-8-ol [PMID 21632981]; retinoid [PMID 28886987]; silicon dioxide [PMID 25351596]; sodium arsenite [PMID 21925251]; sotorasib [PMID 36139627]; sulforaphane; sunitinib [PMID 31533062]; tert-butyl hydroperoxide [PMID 12414654]; thapsigargin [PMID 22378314]; trametinib [PMID 36139627]; trichostatin A [PMID 28542535]; triphenyltin analog [PMID 31634547]; tunicamycin [PMID 22378314, 29453283]; uranium atom [PMID 15672453]; urethane [PMID 28818685]; valproic acid [PMID 29154799]; withaferin A [PMID 24297176].
TUBA1A is affected by zoledronic acid [PMID 24714768].